MNXR122451: reaction in the MetaNetX namespace

Reaction: D-glucose + 2-O-digalloyl-1,3,4,6-tetra-O-beta-D-galloylglucose = H(+) + 1,2,3,4,6-pentakis-O-galloyl-beta-D-glucose + 1-O-galloyl-beta-D-glucose
Mass and charge balanced.
Compounds:
- D-glucose (MNXM1364061; chebi:4167), C6H12O6, charge 0, SMILES OC[C@H]1OC(O)[C@H](O)[C@@H](O)[C@@H]1O
- 2-O-digalloyl-1,3,4,6-tetra-O-beta-D-galloylglucose (MNXM8072; metacycM:CPD-8953), C48H36O30, charge 0, SMILES O=C(OC[C@H]1O[C@@H](OC(=O)C2=CC(O)=C(O)C(O)=C2)[C@H](OC(=O)C2=CC(O)=C(O)C(OC(=O)C3=CC(O)=C(O)C(O)=C3)=C2)[C@@H](OC(=O)C2=CC(O)=C(O)C(O)=C2)[C@@H]1OC(=O)C1=CC(O)=C(O)C(O)=C1)C1=CC(O)=C(O)C(O)=C1
- H(+) (MNXM1; mnx:PROTON), H, charge 1, SMILES [H+]
- 1,2,3,4,6-pentakis-O-galloyl-beta-D-glucose (MNXM2901; chebi:145902), C41H31O26, charge -1, SMILES O=C(OC[C@H]1O[C@@H](OC(=O)C2=CC(O)=C([O-])C(O)=C2)[C@H](OC(=O)C2=CC(O)=C(O)C(O)=C2)[C@@H](OC(=O)C2=CC(O)=C(O)C(O)=C2)[C@@H]1OC(=O)C1=CC(O)=C(O)C(O)=C1)C1=CC(O)=C(O)C(O)=C1
- 1-O-galloyl-beta-D-glucose (MNXM726679; chebi:15834), C13H16O10, charge 0, SMILES O=C(O[C@@H]1O[C@H](CO)[C@@H](O)[C@H](O)[C@H]1O)C1=CC(O)=C(O)C(O)=C1
EC numbers: 2.3.1

The same reaction in each source database:
- MetaCyc RXN-8723: 1,2,3,4,6-pentagalloylglucose + 1-O-galloyl-beta-D-glucose => 2-O-digalloyl-1,3,4,6-tetra-O-beta-D-galloylglucose + D-glucopyranose
- ModelSEED rxn41457: beta-Glucogallin + Pentagalloyl-beta-D-glucose = D-Glucose + 2-O-digalloyl-1,3,4,6-tetra-O-beta-D-galloylglucose
